L-threonine biosynthesis in Clostridium botulinum (strain Alaska E43 / Type E3)

Class: Amino-acid biosynthesis

Sub-pathway: L-threonine from L-aspartate
Step 4 of 5: Homoserine kinase, gene thrB (CLH_2638), UniProt B2UX33, EC 2.7.1.39
  L-homoserine + ATP = O-phospho-L-homoserine + ADP + H(+) [RHEA:13985]
  Location: Cytoplasm
  Evidence for the pathway: by sequence model
